MNXR188952: UDP-glucuronate C-4'' decarboxylase

Reaction: NADH (MNXM10) + CO2 (MNXM13) + UDP-beta-L-threo-pentopyranos-4-ulose (MNXM1505) = UDP-alpha-D-glucuronate (MNXM1104890) + NAD(+) (MNXM8)
Mass and charge balanced.
Compounds:
- NADH (MNXM10; chebi:57945), C21H27N7O14P2, charge -2, SMILES NC(=O)C1=CN([C@@H]2O[C@H](COP(=O)([O-])OP(=O)([O-])OC[C@H]3O[C@@H](N4C=NC5=C4N=CN=C5N)[C@H](O)[C@@H]3O)[C@@H](O)[C@H]2O)C=CC1
- CO2 (MNXM13; chebi:16526), CO2, charge 0, SMILES O=C=O
- UDP-beta-L-threo-pentopyranos-4-ulose (MNXM1505; chebi:58710), C14H18N2O16P2, charge -2, SMILES O=C1C=CN([C@@H]2O[C@H](COP(=O)([O-])OP(=O)([O-])O[C@H]3OCC(=O)[C@H](O)[C@H]3O)[C@@H](O)[C@H]2O)C(=O)N1
- UDP-alpha-D-glucuronate (MNXM1104890; chebi:58052), C15H19N2O18P2, charge -3, SMILES O=C1C=CN([C@@H]2O[C@H](COP(=O)([O-])OP(=O)([O-])O[C@H]3O[C@H](C(=O)[O-])[C@@H](O)[C@H](O)[C@H]3O)[C@@H](O)[C@H]2O)C(=O)N1
- NAD(+) (MNXM8; chebi:57540), C21H26N7O14P2, charge -1, SMILES NC(=O)C1=CC=C[N+]([C@@H]2O[C@H](COP(=O)([O-])OP(=O)([O-])OC[C@H]3O[C@@H](N4C=NC5=C4N=CN=C5N)[C@H](O)[C@@H]3O)[C@@H](O)[C@H]2O)=C1
EC numbers: 1.1.1.305 (UDP-glucuronic acid oxidase (UDP-4-keto-hexauronic acid decarboxylating))

The same reaction in each source database:
- BiGG UDPGDC (UDP-glucuronate C-4'' decarboxylase): CO2 CO2 + Nicotinamide adenine dinucleotide - reduced + UDP-4-keto-pyranose = Nicotinamide adenine dinucleotide + UDP-D-glucuronate
- KEGG R07658: UDP-glucuronate + NAD+ <=> UDP-L-Ara4O + CO2 + NADH + H+
- MetaCyc RXN0-1861: UDP-alpha-D-glucuronate + NAD+ => UDP-beta-L-threo-pentapyranos-4-ulose + CO2 + NADH
- Rhea 24702: UDP-alpha-D-glucuronate + NAD(+) = UDP-beta-L-threo-pentopyranos-4-ulose + CO2 + NADH
- SABIO-RK 12883: NAD+ + UDPglucuronate = NADH + H+ + CO2 + UDP-beta-L-threo-pentapyranos-4-ulose
- ModelSEED rxn07473 (R07658; ArnADH; UDP-GlcUA decarboxylase; UDP-glucuronate C-4'' decarboxylase; UDP-glucuronate:NAD+ oxidoreductase (decarboxylating); UDP-glucuronic acid dehydrogenase (UDP-4-keto-hexauronic acid decarboxylating)): NAD + UDPglucuronate = NADH + CO2 + UDP-L-Ara4O
- ModelSEED rxn09351 (UDP-glucuronate C-4'' decarboxylase; UDPGDC): NAD + UDPglucuronate = NADH + CO2 + UDP-4-keto-pyranose
